# Cancer tissue
Organism: Homo sapiens
Source: UniProt tissue, tissue

Members (3):
GKN1, PHLPP1, PHLPP2